Organism: Homo sapiens

Regulation collected from pathway and interaction resources:
ATM (Serine-protein kinase ATM) acts on [this gene product] [SPIKE; PMID 17525332]
Signalling regulators without a cited paper, each acts on [this gene product]: TRIM24 [PhosphoPoint]
hsa-miR-940 targets the mRNA of [this gene product] [miRTarBase; PMID 26317898]
Binding partners, no direction known: APLP1 [HPRD, Lit-BM-17, SPIKE; PMID 16169070]; CEP126 [HPRD, SPIKE; PMID 16169070, 17145710]; COPS6 [HPRD, SPIKE; PMID 16169070]; CRMP1 [HPRD, SPIKE; PMID 16169070]; EEF1A1 [HPRD, SPIKE; PMID 16169070]; EEF1G [HPRD, SPIKE; PMID 16169070]; ERG28 [HPRD, SPIKE; PMID 16169070]; HAP1 [HPRD, SPIKE; PMID 16169070, 16713569]; KAT5 [HPRD, SPIKE; PMID 16169070]; LMO2 [HuRI, IntAct; PMID 25416956, 31515488]; LRIF1 [HPRD, SPIKE; PMID 16169070]; MZF1 [BioGRID, HINT; PMID 18472161, 33961781]; PGBD1 [HINT, IntAct; PMID 25910212, 33961781, 25416956, 31515488]; SCAND1 [HINT, HPRD, HuRI, IntAct, SPIKE; PMID 33961781, 16189514, 32296183]; SETDB1 [HPRD, SPIKE; PMID 16169070]; TP53 [HPRD, SPIKE; PMID 16169070, 16713569]; UNC119 [HPRD, SPIKE; PMID 16169070]; UTP14A [HPRD, SPIKE; PMID 16169070]; YJU2B [HPRD, HuRI, IntAct, SPIKE; PMID 16189514, 31515488, 32296183]; ZBTB16 [HPRD, SPIKE; PMID 16169070]; ZKSCAN4 [HINT, HuRI, IntAct; PMID 31403225, 33961781, 31515488, 32296183]; ZNF165 [HINT, HuRI; PMID 10567577]; ZNF174 [HINT, HPRD, HuRI, IntAct, SPIKE; PMID 10567577, 33961781, 32296183, 16189514]; ZNF232 [HINT, HuRI, IntAct; PMID 33961781, 32296183]; [this gene product] [HuRI, IntAct; PMID 31515488, 32296183]; ZNF396 [HINT, HuRI, IntAct; PMID 33961781, 32296183]; ZNF444 [HINT, HuRI, IntAct; PMID 33961781, 32296183]; ZNF446 [HINT, HPRD, HuRI, IntAct, SPIKE; PMID 31403225, 33961781, 16189514, 20211142, 25416956, 31515488, 32296183, 17145710]; ZSCAN21 [HINT, HuRI, IntAct; PMID 33961781, 25416956, 32296183]; ZSCAN23 [HINT, HuRI, IntAct; PMID 33961781, 32296183]
Binding partners, no direction known: ZSCAN32 [HINT, HPRD, IntAct, SPIKE; PMID 33961781, 16189514, 19060904, 25416956]

Intercellular roles and location: intracellular

Target: ZNF24
Identifier: P17028
Protein name: Zinc finger protein 24